ABCA4, ATP-binding cassette, sub-family A (ABC1), member 4 (Homo sapiens)

Lipid-related gene in the LIPID MAPS Proteome Database (LMP012379). Gene ID 24. UniProt Q6AI28.

Synonyms: FFM; RMP; ABCR; RP19; STGD; ABC10; ARMD2; CORD3; STGD1;
Map Location: 1p22
Summary: The membrane-associated protein encoded by this gene is a member of the superfamily of ATP-binding cassette (ABC) transporters. ABC proteins transport various molecules across extra- and intracellular membranes. ABC genes are divided into seven distinct subfamilies (ABC1, MDR/TAP, MRP, ALD, OABP, GCN20, White). This protein is a member of the ABC1 subfamily. Members of the ABC1 subfamily comprise the only major ABC subfamily found exclusively in multicellular eukaryotes. This protein is a retina-specific ABC transporter with N-retinylidene-PE as a substrate. It is expressed exclusively in retina photoreceptor cells, indicating the gene product mediates transport of an essental molecule across the photoreceptor cell membrane. Mutations in this gene are found in patients diagnosed with Stargardt disease, a form of juvenile-onset macular degeneration. Mutations in this gene are also associated with retinitis pigmentosa-19, cone-rod dystrophy type 3, early-onset severe retinal dystrophy, fundus flavimaculatus, and macular degeneration age-related 2. [provided by RefSeq, Jul 2008]
KEGG pathways: ABC transporters
Reactome pathways: ABC-family proteins mediated transport; Disease; Diseases associated with visual transduction; Signal Transduction; The canonical retinoid cycle in rods (twilight vision); Transmembrane transport of small molecules; Visual phototransduction
GO function: ATP binding (IEA); ATPase activity (IEA)
Domains: AAA+ ATPase domain; ABC transporter A, ABCA; ABC_transporter-like; P-loop containing nucleoside triphosphate hydrolase